Co-Exposure of Cardiomyocytes to IFNG and TNFA Induces Mitochondrial Dysfunction and Nitro-Oxidative Stress: Implications for the Pathogenesis of Chronic Chagas Disease Cardiomyopathy
Co-Exposure of Cardiomyocytes to IFN-γ and TNF-α Induces Mitochondrial Dysfunction and Nitro-Oxidative Stress: Implications for the Pathogenesis of Chronic Chagas Disease Cardiomyopathy. João Paulo Silva Nunes, et al. Front Immunol. 2021;12:755862. PMC8632642, F8

Proposed model for the mitochondrial dysfunction in Chagas disease cardiomyopathy. Left panel: in summary, our results showed that heart tissues from CCC patients have increased production of RNS and reduced content of mitochondrial DNA in comparison with patients with DCM. Similarly, stimulation of AC-16 cardiomyocytes with IFN-γ/TNF-α increased ROS, RNS and proton leak, impaired ΔΨm, depleted ATP production and changed the metabolic profile of the cells. Right panel: in our rescue model, we showed that pharmacological inhibition of molecules involved in the IFN-γ/TNF-α/NF-κB/NOS2 pathway ameliorated the ΔΨm and NO production. Additionally, activation of AMPK/SIRT1 and NRF2 had beneficial impact on the ΔΨm. Thus, we hypothesize that mitochondrial dysfunction is driven by the excessive production of IFN-γ/TNF-α in CCC myocardium and is an essential component for the poor prognosis of Chagas disease cardiomyopathy. Mitochondria-targeted therapies might improve CCC disease progression. Compounds in yellow are inhibitors; Compounds in light green are agonists. Connecting arrows indicate activation and flat line means inhibitory interaction. Red and green arrows indicate the changes observed before and after treatment with the compounds.

Automatic matches of the figure's words to Homo sapiens gene names (unchecked): STAT1, SIRT1, NOS2
